A lipid-related gene of Mus musculus (LIPID MAPS Proteome Database).

EC Number: 2.3.1.23
Catalytic Activity: Acetyl-CoA + 1-alkyl-sn-glycero-3- phosphocholine = CoA + 2-acetyl-1-alkyl-sn-glycero-3- phosphocholine. {ECO:0000269 PubMed:18156367}.
Catalytic Activity: Acyl-CoA + 1-acyl-sn-glycero-3- phosphatidylserine = CoA + 1,2-diacyl-sn-glycero-3- phosphatidylserine. {ECO:0000269 PubMed:18156367}.
Catalytic Activity: Acyl-CoA + 1-acyl-sn-glycero-3-phosphocholine = CoA + 1,2-diacyl-sn-glycero-3-phosphocholine. {ECO:0000269 PubMed:18156367}.
Catalytic Activity: Acyl-CoA + 1-acyl-sn-glycero-3- phosphoethanolamine = CoA + 1,2-diacyl-sn-glycero-3- phosphoethanolamine. {ECO:0000269 PubMed:18156367}.
Catalytic Activity: Acyl-CoA + 1-alkenylglycerophosphoethanolamine = CoA + 1-alkenyl-2-acylglycerophosphoethanolamine. {ECO:0000269 PubMed:18156367}.
Function: Displays acyl-CoA-dependent lysophospholipid acyltransferase activity with a subset of lysophospholipids as substrates; converts lysophosphatidylethanolamine to phosphatidylethanolamine, 1-alkenyl-lysophatidylethanolamine to 1- alkenyl-phosphatidylethanolamine, lysophosphatidylglycerol and alkyl-lysophosphatidylcholine to phosphatidylglycerol and alkyl- phosphatidylcholine, respectively. In contrast, has no lysophosphatidylinositol, glycerol-3-phosphate, diacylglycerol or lysophosphatidic acid acyltransferase activity. Prefers long chain acyl-CoAs (C16, C18) as acyl donors (By similarity). Converts lysophosphatidylcholine to phosphatidycholine. {ECO:0000250, ECO:0000269 PubMed:18156367}.
Pathway: Lipid metabolism; phospholipid metabolism.
Similarity: Belongs to the 1-acyl-sn-glycerol-3-phosphate acyltransferase family. {ECO:0000305}.
Subcellular Location: Endoplasmic reticulum membrane {ECO:0000250}; Multi-pass membrane protein {ECO:0000250}.
Tissue Specificity: Widely expressed with much higher level in brain. Expressed in erythroleukemic cells but not in reticulocytes. {ECO:0000269 PubMed:18156367, ECO:0000269 PubMed:18458083}.
KEGG pathways: Ether lipid metabolism; Glycerophospholipid metabolism
Reactome pathways: Acyl chain remodelling of PG; Acyl chain remodelling of PS
GO function: 1-acylglycerophosphocholine O-acyltransferase activity (IEA); 1-alkenylglycerophosphoethanolamine O-acyltransferase activity (IEA); 1-alkylglycerophosphocholine O-acetyltransferase activity (IEA); lysophospholipid acyltransferase activity (ISO)
GO process: phospholipid biosynthetic process (IEA); phospholipid metabolic process (ISO)
GO component: endoplasmic reticulum (ISO); integral component of membrane (IEA)
Domains: Phospholipid/glycerol acyltransferase

The entry described above is Lpcat4, lysophosphatidylcholine acyltransferase 4 (Mus musculus).